MNXR131113: beta-lactamase

Reaction: carumonam + H2O = Substituted beta-amino acid
Not balanced or not checked.
Compounds:
- carumonam (MNXM103539; chebi:55486), C12H14N6O10S2, charge 0, SMILES NC(=O)OC[C@@H]1[C@H](NC(=O)/C(=N\OCC(=O)O)C2=CSC(N)=N2)C(=O)N1S(=O)(=O)O
- H2O (WATER; mnx:WATER), H2O, charge 0, SMILES [H]O[H]
- Substituted beta-amino acid (MNXM740674; sabiorkM:6865)
EC numbers: 3.5.2.6 (beta-lactamase)

The same reaction in each source database:
- SABIO-RK 12149: H2O + Carumonam = Substituted beta-amino acid
